Text mining of the figure suggests these Homo sapiens genes: CCND1, ATR, ATM, SSB, BRCA1
Text mining of the figure suggests these Mus musculus genes: Ccnd1, Atr, Atm, Ssb, Brca1

Caption: Targeted therapies directed at cell cycle and DNA damage repair pathways. Pro-growth stimuli promote the formation of the CDK4/6-cyclin D1 complex, which phosphorylates and inactivates the tumor suppressor Rb, and releases E2F. E2F then initiates a transcription program that supports G1-S phase transition. Genomic stress activates DNA damage response (DDR) mechanisms, e.g., ATM/ATR, and PARP signaling pathways, and triggers the Chk1/2-p53-p21 axis to induce cell cycle arrest, senescence, or apoptosis as a means to halt the propagation of genetic lesions. Accumulation of DNA double-stranded breaks (DSB) can be repaired by two mechanisms: (1) the error-free homologous recombination, HR; or (2) the error-prone non-homologous end-joining, NHEJ. FDA-approved PARP inhibitors, e.g., Olaparib, when used with standard treatments, can force HR repair-defective cells, such as in BRCA1 mutant cells, to activate the error-prone NHEJ pathway, leading to genomic instability beyond repair and causing cell death. BARD1 (BRCA1-associated RING domain protein 1); RIF1 (Rap1-interacting factor 1 homolog); and 53BP1 (TP53-binding protein 1).
Paper: Signaling Pathways in Cancer: Therapeutic Targets, Combinatorial Treatments, and New Developments. Hon Yan Kelvin Yip, et al. Cells. 2021 Mar;10(3):659. PMC8002322, F2
Pathway figure: Targeted therapies directed at cell cycle and DNA damage repair pathways
